pigc, phosphatidylinositol glycan anchor biosynthesis, class C (Danio rerio)

Lipid-related gene in the LIPID MAPS Proteome Database (LMP011552). Gene ID 323994. UniProt Q6NUU9.

Synonyms: zgc:85894; wu:fc16d03
GO function: phosphatidylinositol N-acetylglucosaminyltransferase activity (IEA)
GO process: GPI anchor biosynthetic process (IEA)
GO component: integral component of membrane (IEA)
Domains: Phosphatidylinositol N-acetylglucosaminyltransferase subunit C